6-phosphofructokinase (6-phosphofructokinase 1, PFK1, UniProt Q9M0F9)

Organism: Arabidopsis thaliana
Cofactors: Magnesium
EC: 2.7.1.11

Function
6-phosphofructokinase uses ATP to catalyze the phosphorylation of D-fructose 6-phosphate to fructose 1,6-bisphosphate. It requires a magnesium ion as a cofactor. In Arabidopsis thaliana, it is encoded by 7 differentially expressed genes (PFK1, PFK2, PFK3, PFK4, PFK5, PFK6, PFK7).

Reactions catalysed
β-D-Fructose 6-phosphate + Adenosine triphosphate => Fructose 1,6-bisphosphate + Adenosine diphosphate